MNXR153309: CDP-diacylglycerol synthetase (n-C16:1)

Reaction: CTP + 1,2-dihexadec-9-enoyl-sn-glycerol 3-phosphate = diphosphate + CDP-1,2-dihexadec-9-enoylglycerol
Not balanced or not checked.
Compounds:
- CTP (MNXM1103718; chebi:37563), C9H12N3O14P3, charge -4, SMILES NC1=NC(=O)N([C@@H]2O[C@H](COP(=O)([O-])OP(=O)([O-])OP(=O)([O-])[O-])[C@@H](O)[C@H]2O)C=C1
- 1,2-dihexadec-9-enoyl-sn-glycerol 3-phosphate (MNXM90510; biggM:pa161), C35H64O8P, charge -1, SMILES CCCCCCC=CCCCCCCCC(=O)OCC(COP(=O)([O-])O)OC(=O)CCCCCCCC=CCCCCCC
- diphosphate (MNXM11; chebi:33019), HO7P2, charge -3, SMILES [H]OP(=O)([O-])OP(=O)([O-])[O-]
- CDP-1,2-dihexadec-9-enoylglycerol (MNXM736318; seedM:cpd15418)
EC numbers: 2.7.7.41 (phosphatidate cytidylyltransferase)

The same reaction in each source database:
- ModelSEED rxn08310 (CDP-diacylglycerol synthetase (n-C16:1); DASYN161): CTP + 1,2-dihexadec-9-enoyl-sn-glycerol 3-phosphate = PPi + H+ + CDP-1,2-dihexadec-9-enoylglycerol
